Schematic model showing action of a pro-electrophilic drugs (PEDs) in activating the Nrf2 transcriptional pathway
Therapeutic advantage of pro-electrophilic drugs to activate the Nrf2/ARE pathway in Alzheimer's disease models. Stuart A Lipton, et al. Cell Death Dis. 2016 Dec;7(12):e2499. PMC5261011, F6

Schematic model showing action of a pro-electrophilic drugs (PEDs) in activating the Nrf2 transcriptional pathway. In this case the PED Carnosic Acid (CA) is activated by reactive oxygen species (ROS) to the active quinone form. This activated form of the drug reacts with a critical thiol (-SH) group on the cytoplasmic protein Keap1, which releases the transcription factor Nrf2. Nrf2 then is free to enter the nucleus where it transcriptionally activates a series of endogenous, neuroprotective antioxidant and anti-inflammatory proteins known as phase 2 enzymes

Candidate Mus musculus genes, from OCR of the figure and alias matching: Ped, oh, Keap1, hs
